A schematic representation of the dystrophin glycoprotein complex
Dissecting the Molecular Basis of the Role of the O-Mannosylation Pathway in Disease: α-Dystroglycan and Forms of Muscular Dystrophy. David Live, et al. Chembiochem. ;14(18):2392-2402. PMC3938021, Figure 1

A schematic representation of the dystrophin glycoprotein complex. The shape of α-dystroglycan is deduced from electron micrographs of fully processed mature chicken α-dystroglycan.[] Filled circles indicate O-glycans, with the laminin binding glycan structure believed to be associated with some of those on the N-terminal lobe.

Text mining of the figure suggests these Homo sapiens genes: ACTB, AGRN, ACTA2, ACTC1, ACTG1, ACTA1, HSPG2, ACTG2
